Type: synthetic organic

Targets:
1. mGlu1 receptor [Grm1] (allosteric modulator, negative; pIC50 7.4; rat; PMID 18054908)
2. mGlu1 receptor [GRM1] (allosteric modulator, negative; pIC50 7.4; human; PMID 16279797)

Ligand: A-850002